Thiocarbamates
Homo sapiens, Comparative Toxicogenomics Database, MeSH D013859

Thiocarbamates results in increased activity of protein:
- CASP3, CASP9 (PMID 20209498)

Thiocarbamates results in increased expression of protein:
- BAX (PMID 20209498)

Thiocarbamates results in decreased expression of protein:
- BCL2 (PMID 20209498)

Thiocarbamates analog results in decreased activity of protein:
- CYP2E1 (PMID 29984871)

Thiocarbamates results in increased expression of mRNA:
- CYP3A4 (PMID 17293382)

Interactions in context:
- Thiocarbamates analog inhibits the reaction [Dimethylformamide results in increased expression of BAX protein] (PMID 29984871)
- Thiocarbamates analog inhibits the reaction [Dimethylformamide results in decreased expression of BCL2L1 protein] (PMID 29984871)
- Thiocarbamates analog inhibits the reaction [Dimethylformamide results in increased expression of CASP3 protein modified form] (PMID 29984871)
- Thiocarbamates analog inhibits the reaction [Dimethylformamide results in increased expression of CASP9 protein modified form] (PMID 29984871)
- NR1I2 protein promotes the reaction [Thiocarbamates results in increased expression of CYP3A4 mRNA] (PMID 17293382)
- Thiocarbamates results in decreased expression of and results in decreased phosphorylation of EGFR protein (PMID 20209498)
- Thiocarbamates analog inhibits the reaction [Dimethylformamide results in increased expression of TP53 protein] (PMID 29984871)

Effects on cell and tissue processes:
- Thiocarbamates analog inhibits the reaction [Dimethylformamide results in increased negative regulation of cell population proliferation], in Liver, Cell Line (PMID 29984871)
- Thiocarbamates analog inhibits the reaction [Dimethylformamide results in increased positive regulation of apoptotic process], in Liver, Cell Line (PMID 29984871)
- Thiocarbamates analog inhibits the reaction [Dimethylformamide results in increased positive regulation of reactive oxygen species biosynthetic process], in Liver, Cell Line (PMID 29984871)
- Thiocarbamates analog results in increased positive regulation of reactive oxygen species biosynthetic process, in Liver, Cell Line (PMID 29984871)
- Thiocarbamates analog results in increased response to oxidative stress, in Aorta, Endothelial Cells, Cells, Cultured (PMID 15212121)
